Curated chemical-gene interactions, Comparative Toxicogenomics Database
Organism: Rattus norvegicus

Effects on cell and tissue processes:
- [Curcumin co-treated with Polylactic Acid-Polyglycolic Acid Copolymer] inhibits the reaction [sodium arsenite inhibits the reaction [the compound results in increased positive regulation of isotype switching to IgG isotypes]], in Serum (PMID 23747587)
- Curcumin inhibits the reaction [sodium arsenite inhibits the reaction [the compound results in increased positive regulation of isotype switching to IgG isotypes]], in Serum (PMID 23747587)
- the compound results in increased positive regulation of isotype switching to IgG isotypes, in Serum (PMID 23747587)
- sodium arsenite inhibits the reaction [the compound results in increased positive regulation of isotype switching to IgG isotypes], in Serum (PMID 23747587)
- [Curcumin co-treated with Polylactic Acid-Polyglycolic Acid Copolymer] inhibits the reaction [sodium arsenite inhibits the reaction [the compound results in increased positive regulation of T cell activation]], in Spleen, Lymphocytes (PMID 23747587)
- the compound results in increased positive regulation of T cell activation, in Spleen, Lymphocytes (PMID 23747587)
- sodium arsenite inhibits the reaction [the compound results in increased positive regulation of T cell activation], in Spleen, Lymphocytes (PMID 23747587)
- [Curcumin co-treated with Polylactic Acid-Polyglycolic Acid Copolymer] inhibits the reaction [sodium arsenite inhibits the reaction [the compound results in increased positive regulation of type IV hypersensitivity]], in Foot (PMID 23747587)
- the compound results in increased positive regulation of type IV hypersensitivity, in Foot (PMID 23747587)
- sodium arsenite inhibits the reaction [the compound results in increased positive regulation of type IV hypersensitivity], in Foot (PMID 23747587)

Compound: keyhole-limpet hemocyanin (MeSH C032808)
